# tRNA selenocysteine 1-associated protein 1
KEGG ortholog K25102
Symbol: TRNAU1AP

## Functional classification
- KEGG Orthology (KO) > Brite Hierarchies > Protein families: genetic information processing > Transfer RNA biogenesis
- Transfer RNA biogenesis > Eukaryotic type > Aminoacyl-tRNA synthetases (AARSs) > AARS associated factors

## Genes in model organisms
- Homo sapiens (human): TRNAU1AP
- Mus musculus (house mouse): Trnau1ap
- Drosophila melanogaster (fruit fly): Secp43
- Rattus norvegicus (rat): Trnau1ap
- Danio rerio (zebrafish): trnau1apb

## References
- Small-Howard A et al. Supramolecular complexes mediate selenocysteine incorporation in vivo. Mol Cell Biol 26:2337-46 (2006) PMID:16508009
